2-ketopentanoic acid
Mus musculus, Comparative Toxicogenomics Database, MeSH C015963

Effects on cell and tissue processes:
- [Diquat affects carboxylic acid metabolic process] which results in increased abundance of 2-ketopentanoic acid, in Kidney (PMID 36851058)
